p-Chloroamphetamine
Mus musculus, Comparative Toxicogenomics Database, MeSH D010133

P-Chloroamphetamine results in increased expression of mRNA:
- Fos (PMID 11880652)
- Htr2a (PMID 32437895)

P-Chloroamphetamine results in increased expression of protein:
- Gfap (PMID 15337264)
- Htr2a (PMID 32437895)

P-Chloroamphetamine results in decreased expression of protein:
- Prkcb (PMID 32437895)

Interactions in context:
- PPP1R1B protein affects the reaction [p-Chloroamphetamine results in increased expression of FOS mRNA] (PMID 11880652)
- alpha-phenyl-1-(2-phenylethyl)-4-piperidinemethanol inhibits the reaction [p-Chloroamphetamine results in increased expression of HTR2A mRNA] (PMID 32437895)
- alpha-phenyl-1-(2-phenylethyl)-4-piperidinemethanol inhibits the reaction [p-Chloroamphetamine results in increased expression of HTR2A protein] (PMID 32437895)
- alpha-phenyl-1-(2-phenylethyl)-4-piperidinemethanol inhibits the reaction [p-Chloroamphetamine results in increased phosphorylation of PRKCD protein] (PMID 32437895)
- p-Chloroamphetamine results in increased expression of and results in increased phosphorylation of PRKCD protein (PMID 32437895)
- rottlerin inhibits the reaction [p-Chloroamphetamine results in increased phosphorylation of PRKCD protein] (PMID 32437895)

Effects on cell and tissue processes:
- alpha-phenyl-1-(2-phenylethyl)-4-piperidinemethanol inhibits the reaction [p-Chloroamphetamine affects behavior] (PMID 32437895)
- p-Chloroamphetamine affects behavior (PMID 32437895)
- PRKCD protein affects the reaction [p-Chloroamphetamine affects behavior] (PMID 32437895)
- rottlerin inhibits the reaction [p-Chloroamphetamine affects behavior] (PMID 32437895)
- alpha-phenyl-1-(2-phenylethyl)-4-piperidinemethanol affects the reaction [[p-Chloroamphetamine affects serotonin metabolic process] which affects the abundance of Hydroxyindoleacetic Acid], in Hypothalamus (PMID 32437895)
- alpha-phenyl-1-(2-phenylethyl)-4-piperidinemethanol affects the reaction [[p-Chloroamphetamine affects serotonin metabolic process] which affects the abundance of Serotonin], in Hypothalamus (PMID 32437895)
- alpha-phenyl-1-(2-phenylethyl)-4-piperidinemethanol affects the reaction [[p-Chloroamphetamine affects serotonin metabolic process] which affects the abundance of Serotonin metabolite], in Hypothalamus (PMID 32437895)
- p-Chloroamphetamine affects serotonin metabolic process, in Hypothalamus (PMID 32437895)
- p-Chloroamphetamine affects serotonin metabolic process, in Hippocampus (PMID 32437895)
- p-Chloroamphetamine affects serotonin metabolic process, in Prefrontal Cortex (PMID 32437895)
- [p-Chloroamphetamine affects serotonin metabolic process] which affects the abundance of Hydroxyindoleacetic Acid, in Hypothalamus (PMID 32437895)
- [p-Chloroamphetamine affects serotonin metabolic process] which affects the abundance of Hydroxyindoleacetic Acid, in Hippocampus (PMID 32437895)
- [p-Chloroamphetamine affects serotonin metabolic process] which affects the abundance of Hydroxyindoleacetic Acid, in Prefrontal Cortex (PMID 32437895)
- [p-Chloroamphetamine affects serotonin metabolic process] which affects the abundance of Serotonin, in Hypothalamus (PMID 32437895)
- [p-Chloroamphetamine affects serotonin metabolic process] which affects the abundance of Serotonin, in Hippocampus (PMID 32437895)
- [p-Chloroamphetamine affects serotonin metabolic process] which affects the abundance of Serotonin, in Prefrontal Cortex (PMID 32437895)
- [p-Chloroamphetamine affects serotonin metabolic process] which affects the abundance of Serotonin metabolite, in Hypothalamus (PMID 32437895)
- [p-Chloroamphetamine affects serotonin metabolic process] which affects the abundance of Serotonin metabolite, in Hippocampus (PMID 32437895)
- [p-Chloroamphetamine affects serotonin metabolic process] which affects the abundance of Serotonin metabolite, in Prefrontal Cortex (PMID 32437895)
- PRKCD protein affects the reaction [[p-Chloroamphetamine affects serotonin metabolic process] which affects the abundance of Hydroxyindoleacetic Acid], in Hypothalamus (PMID 32437895)
- PRKCD protein affects the reaction [[p-Chloroamphetamine affects serotonin metabolic process] which affects the abundance of Serotonin], in Hypothalamus (PMID 32437895)
- PRKCD protein affects the reaction [[p-Chloroamphetamine affects serotonin metabolic process] which affects the abundance of Serotonin metabolite], in Hypothalamus (PMID 32437895)
- rottlerin affects the reaction [[p-Chloroamphetamine affects serotonin metabolic process] which affects the abundance of Hydroxyindoleacetic Acid], in Hypothalamus (PMID 32437895)
- rottlerin affects the reaction [[p-Chloroamphetamine affects serotonin metabolic process] which affects the abundance of Serotonin], in Hypothalamus (PMID 32437895)
- rottlerin affects the reaction [[p-Chloroamphetamine affects serotonin metabolic process] which affects the abundance of Serotonin metabolite], in Hypothalamus (PMID 32437895)
